MNXR162468: Kynurenine-Oxoglutarate Transaminase

Reaction: 2-oxoglutarate + 3-hydroxy-L-kynurenine = xanthurenate + L-glutamate + H2O
Mass and charge balanced.
EC numbers: 2.6.1.7 (kynurenine--oxoglutarate transaminase)

The same reaction in each source database:
- BiGG RE2349C (Kynurenine-Oxoglutarate Transaminase): L-Glutamate + H2O H2O + Xanthurenic acid = 2-Oxoglutarate + 3 Hydroxy L kynurenine C10H12N2O4
- MetaCyc RXN-21859: 3-hydroxy-L-kynurenine + 2-oxoglutarate => xanthurenate + L-glutamate + H2O
- Rhea 65884: 3-hydroxy-L-kynurenine + 2-oxoglutarate = xanthurenate + L-glutamate + H2O
- VMH RE2349C: 2-Oxoglutarate + 3-hydroxy-L-kynurenine => Water + L-glutamate + Xanthurenic acid
- VMH RE2349M: 2-Oxoglutarate + 3-hydroxy-L-kynurenine => Water + L-glutamate + Xanthurenic acid
